Reaction: N-acetyl-beta-D-glucosamine 6-phosphate (MNXM1364174) = N-acetyl-glucosamine-1-phosphate (MNXM587396)
Not balanced or not checked.

The same reaction in each source database:
- ModelSEED: N-acetyl-glucosamine-1-phosphate = N-Acetyl-D-glucosamine 6-phosphate
- ModelSEED: N-Acetyl-D-glucosamine 6-phosphate = N-acetyl-glucosamine-1-phosphate

Names: Phosphoacetylglucosamine mutase; rxn510_c; rxn510_m; phosphoacetylglucosamine mutase
EC numbers: 5.4.2.3 (phosphoacetylglucosamine mutase)
Source identifiers: ModelSEED rxn33285, ModelSEED rxn33287
MetaNetX MNXR180292
